Pathway figure: Enzymes from the purine salvage cycles identified in the L
Paper: The Experimental Proteome of Leishmania infantum Promastigote and Its Usefulness for Improving Gene Annotations. África Sanchiz, et al. Genes (Basel). 2020 Sep;11(9):1036. PMC7563732, F4
Candidate Homo sapiens genes, from OCR of the figure and alias matching: GDA, APRT, GMPR, GMPS, ASL

Caption: Enzymes from the purine salvage cycles identified in the L. infantum experimental proteome. All the enzymes (grey squares) that are required to complete the pathway were identified in this study. APRT: adenine phosphoribosyltransferase (LINF_130016900); NH: nucleoside hydrolase (LINF_180021400); AK: adenosine kinase (LINF_300014400); AAH: adenine aminohydrolase (LINF 350026800); ASL: adenylsuccinate lyase (LINF 040009600); AMPDA: AMP deaminase (LINF 130014700); ADSS: adenylosuccinate synthetase (LINF 130016900); GMPR: GMP reductase (LINF 170014800); GMPS: GMP synthase (LINF 220006100); HGPRT: hypoxanthine-guanine phosphoribosyltransferase (LINF 210014900); GDA: guanine deaminase (LINF 290014000); IMPDH: inosine monophosphate dehydrogenase (LINF 190022000); and XPRT: xanthine phosphoribosyltransferase (LINF 210015000). The cycle was depicted according to Boitz et al. [].
